Hypochlorous Acid
Cricetulus griseus, Comparative Toxicogenomics Database, MeSH D006997

Hypochlorous Acid results in increased activity of protein:
- ODC1 (PMID 1846307)
